MNXR112554: R09114

Reaction: isopimarate = isopimara-7,15-dienal
Not balanced or not checked.
Compounds:
- isopimarate (MNXM1371974; chebi:58924), C20H29O2, charge -1, SMILES C=C[C@@]1(C)CC[C@H]2C(=CC[C@@H]3[C@]2(C)CCC[C@@]3(C)C(=O)[O-])C1
- isopimara-7,15-dienal (MNXM734844; chebi:52485), C20H30O, charge 0, SMILES C=C[C@@]1(C)CC[C@H]2C(=CC[C@@H]3[C@]2(C)CCC[C@@]3(C)C=O)C1

The same reaction in each source database:
- KEGG R09114: Isopimaradienal <=> Isopimaric acid
- ModelSEED rxn15979 (R09114): Isopimaradienal = Isopimaric acid
